One subsystem of Zymomonas mobilis ZM4 (BioModels BIOMD0000001088), a genome-scale metabolic model of Zymomonas mobilis: 8 reactions and 6 genes.
The model assigns no subsystems; reactions are grouped by the KEGG pathway of their KEGG reaction, so a group may be only a fragment of its pathway.

- D-Ribulose 5-phosphate => Formate; Methanoic acid; Formic acid + H+;Hydron + L-3,4-Dihydroxybutan-2-one 4-phosphate; 1-Deoxy-L-glycero-tetrulose 4-phosphate; 2-Hydroxy-3-oxobutyl phosphate in the cytoplasm. 3,4-dihydroxy 2-butanone 4-phosphate synthase (EC 4.1.99.12), encoded by Q5NQA7.
- H2O;Water + H+;Hydron + 2,5-Diamino-6-(5-phospho-D-ribosylamino)pyrimidin-4(3H)-one; 2,5-Diamino-6-(1-D-ribosylamino)pyrimidin-4(3H)-one 5'-phosphate => Ammonia; NH3 + 5-Amino-6-(5'-phosphoribosylamino)uracil; 5-Amino-6-(ribosylamino)-2,4-(1H,3H)-pyrimidinedione 5'-phosphate; 5-Amino-6-(5-phosphoribosylamino)uracil in the cytoplasm. diaminohydroxyphosphoribosylaminopyrimidine deaminase (EC 3.5.4.26), encoded by Q5NQA5.
- NADPH; TPNH; Reduced nicotinamide adenine dinucleotide phosphate + H+;Hydron + 5-Amino-6-(5'-phosphoribosylamino)uracil; 5-Amino-6-(ribosylamino)-2,4-(1H,3H)-pyrimidinedione 5'-phosphate; 5-Amino-6-(5-phosphoribosylamino)uracil => NADP+; NADP; Nicotinamide adenine dinucleotide phosphate; beta-Nicotinamide adenine dinucleotide phosphate; TPN; Triphosphopyridine nucleotide; beta-NADP+ + 5-Amino-6-(5'-phospho-D-ribitylamino)uracil; 5-Amino-2,6-dioxy-4-(5'-phospho-D-ribitylamino)pyrimidine; 5-Amino-6-(5-phospho-D-ribitylamino)uracil in the cytoplasm. 5-amino-6-(5-phosphoribosylamino)uracil reductase (EC 1.1.1.193), encoded by Q5NQA5.
- ATP; Adenosine 5'-triphosphate + FMN; Riboflavin-5-phosphate; Flavin mononucleotide + H+;Hydron => Diphosphate; Diphosphoric acid; Pyrophosphate; Pyrophosphoric acid; PPi + FAD; Flavin adenine dinucleotide in the cytoplasm. FMN adenylyltransferase (EC 2.7.7.2), encoded by Q5NQQ8.
- 5-Amino-6-(1-D-ribitylamino)uracil; 5-Amino-6-(D-ribitylamino)uracil; 6-(1-D-Ribitylamino)-5-amino-2,4-dihydroxypyrimidine; 6-(1-D-Ribitylamino)-5-aminouracil; 4-(1-D-Ribitylamino)-5-amino-2,6-dihydroxypyrimidine + L-3,4-Dihydroxybutan-2-one 4-phosphate; 1-Deoxy-L-glycero-tetrulose 4-phosphate; 2-Hydroxy-3-oxobutyl phosphate => 2 H2O;Water + Orthophosphate; Phosphate; Phosphoric acid; Orthophosphoric acid + 6,7-Dimethyl-8-(D-ribityl)lumazine in the cytoplasm. 6,7-dimethyl-8-ribityllumazine synthase (EC 2.5.1.78), encoded by Q5NQA8.
- 3 H2O;Water + GTP; Guanosine 5'-triphosphate => Diphosphate; Diphosphoric acid; Pyrophosphate; Pyrophosphoric acid; PPi + Formate; Methanoic acid; Formic acid + 2 H+;Hydron + 2,5-Diamino-6-(5-phospho-D-ribosylamino)pyrimidin-4(3H)-one; 2,5-Diamino-6-(1-D-ribosylamino)pyrimidin-4(3H)-one 5'-phosphate in the cytoplasm. GTP cyclohydrolase II (EC 3.5.4.25), encoded by Q5NQA7 or Q5NLT8.
- 2 6,7-Dimethyl-8-(D-ribityl)lumazine => Riboflavin; Lactoflavin; 7,8-Dimethyl-10-ribitylisoalloxazine; Vitamin B2 + 5-Amino-6-(1-D-ribitylamino)uracil; 5-Amino-6-(D-ribitylamino)uracil; 6-(1-D-Ribitylamino)-5-amino-2,4-dihydroxypyrimidine; 6-(1-D-Ribitylamino)-5-aminouracil; 4-(1-D-Ribitylamino)-5-amino-2,6-dihydroxypyrimidine in the cytoplasm. riboflavin synthase (EC 2.5.1.9), encoded by Q5NQA6.
- ATP; Adenosine 5'-triphosphate + Riboflavin; Lactoflavin; 7,8-Dimethyl-10-ribitylisoalloxazine; Vitamin B2 => ADP; Adenosine 5'-diphosphate + FMN; Riboflavin-5-phosphate; Flavin mononucleotide + H+;Hydron in the cytoplasm. riboflavin kinase (EC 2.7.1.26), encoded by Q5NQQ8.

Subsystem: Riboflavin metabolism